GAMT
Type: protein
Organism: Homo sapiens
Identifier: Q14353
Protein name: Guanidinoacetate N-methyltransferase

Targets:
GAMT up-regulates Neurite_outgrowth (phenotype) (indirect). PMID 26319512
GAMT up-regulates Neuron_maturation (phenotype) (indirect). PMID 26319512